iYali: Starch and sucrose metabolism
Organism: Yarrowia lipolytica
19 reactions and 26 genes.

1. alpha,alpha-trehalase, EC 3.2.1.28
   H2O + trehalose → 2 D-glucose  (vacuole)
   Genes: YALI0E07744g
   Note: Reaction included due to orthology with S. cerevisiae gene, added by getModelFromHomology

2. exo-1,3-beta-glucan glucohydrase, EC 3.2.1.58, 3.2.1.6
   (1-3)-beta-D-glucan + H2O → D-glucose  (extracellular)
   Genes: YALI0B03564g or YALI0B17996g or YALI0F05390g
   Evidence: PMID 8458852
   Note: Reaction included due to orthology and bidirectional BLAST with S. cerevisiae gene, added by getModelFromHomology

3. glucan 1,4-alpha-glucosidase, vacuole, EC 3.2.1.3
   glycogen + H2O → D-glucose  (vacuole)
   Genes: YALI0E05203g
   Evidence: PMID 11486014
   Note: Reaction included due to orthology with S. cerevisiae gene, added by getModelFromHomology

4. hexokinase (D-fructose:ATP), EC 2.7.1.1
   ATP + D-fructose → ADP + D-fructose 6-phosphate + H+  (cytoplasm)
   Genes: YALI0B22308g
   Note: Reaction included due to bidirectional BLAST with S. cerevisiae gene, added by getModelFromHomology

5. glucose-6-phosphate isomerase, EC 5.3.1.9
   D-glucose 6-phosphate ⇌ D-fructose 6-phosphate  (cytoplasm)
   Genes: YALI0F07711g
   Evidence: PMID 8435847
   Note: Reaction included due to orthology and bidirectional BLAST with S. cerevisiae gene, added by getModelFromHomology

6. hexokinase (D-mannose:ATP), EC 2.7.1.1
   ATP + D-mannose → ADP + D-mannose 6-phosphate + H+  (cytoplasm)
   Genes: YALI0B22308g
   Note: Reaction included due to bidirectional BLAST with S. cerevisiae gene, added by getModelFromHomology

7. phosphopentomutase, EC 5.4.2.2, 5.4.2.7
   alpha-D-ribose 1-phosphate ⇌ ribose-5-phosphate  (cytoplasm)
   Genes: YALI0E02090g or YALI0E02244g
   Note: Reaction included due to orthology and bidirectional BLAST with S. cerevisiae gene, added by getModelFromHomology

8. sucrose hydrolyzing enxyme, EC 3.2.1.26
   H2O + sucrose → D-fructose + D-glucose  (extracellular)
   Genes: YALI0E26719g
   Note: Reaction included due to orthology and bidirectional BLAST with S. cerevisiae gene, added by getModelFromHomology

9. cellobiose glucohydrolase, EC 3.2.1.21
   cellobiose + H2O → 2 D-glucose  (cytoplasm)
   Genes: YALI0F01672g or YALI0D18381g or YALI0B14289g
   Note: Reaction included from KEGG

10. hexokinase (D-glucose:ATP), EC 2.7.1.1, 2.7.1.2
   ATP + D-glucose → ADP + D-glucose 6-phosphate + H+  (cytoplasm)
   Genes: YALI0B22308g or YALI0E15488g
   Evidence: PMID 6394965
   Note: Reaction included due to bidirectional BLAST with S. cerevisiae gene, added by getModelFromHomology

11. alpha,alpha-trehalose-phosphate synthase (UDP-forming), EC 2.4.1.15, 3.1.3.12
   D-glucose 6-phosphate + UDP-D-glucose → alpha,alpha-trehalose 6-phosphate + H+ + UDP  (cytoplasm)
   Genes: YALI0E14685g and YALI0D14476g and YALI0E31086g
   Evidence: PMID 21623372
   Note: Reaction included due to orthology and bidirectional BLAST with S. cerevisiae gene, added by getModelFromHomology, manual curated grRules

12. trehalose-phosphatase, EC 2.4.1.15, 3.1.3.12
   alpha,alpha-trehalose 6-phosphate + H2O → phosphate + trehalose  (cytoplasm)
   Genes: YALI0E14685g and YALI0D14476g and YALI0E31086g
   Evidence: PMID 21623372
   Note: Reaction included due to orthology and bidirectional BLAST with S. cerevisiae gene, added by getModelFromHomology, manual curated grRules

13. alpha,alpha-trehalase, EC 3.2.1.28
   H2O + trehalose → 2 D-glucose  (cytoplasm)
   Genes: YALI0D15598g
   Evidence: PMID 8764988
   Note: Reaction included due to orthology and bidirectional BLAST with S. cerevisiae gene, added by getModelFromHomology

14. phosphoglucomutase, EC 5.4.2.2
   D-glucose 6-phosphate ⇌ D-glucose 1-phosphate  (cytoplasm)
   Genes: YALI0E02090g
   Evidence: PMID 18042468, 8119301
   Note: Reaction included due to orthology and bidirectional BLAST with S. cerevisiae gene, added by getModelFromHomology

15. UTP-glucose-1-phosphate uridylyltransferase, EC 2.7.7.9
   D-glucose 1-phosphate + H+ + UTP ⇌ diphosphate + UDP-D-glucose  (cytoplasm)
   Genes: YALI0A02310g
   Evidence: PMID 7588797
   Note: Reaction included due to orthology and bidirectional BLAST with S. cerevisiae gene, added by getModelFromHomology

16. 1,3-beta-glucan synthase, EC 2.4.1.34
   UDP-D-glucose [cytoplasm] → (1-3)-beta-D-glucan [cell envelope] + H+ [cytoplasm] + UDP [cytoplasm]
   Genes: YALI0C01411g or YALI0E21021g
   Evidence: PMID 7649185

17. glycogen (starch) synthase, EC 2.4.1.11, 2.4.1.186
   H2O + UDP-D-glucose → glycogen + H+ + UDP  (cytoplasm)
   Genes: (YALI0C21065g and YALI0F18502g) or (YALI0F08723g and YALI0F18502g)
   Evidence: PMID 8900126
   Note: Reaction included due to orthology and bidirectional BLAST with S. cerevisiae gene, added by getModelFromHomology, manual curated grRules

18. glucan 1,4-alpha-glucosidase, EC 2.4.1.25, 3.2.1.33
   glycogen + H2O → D-glucose  (cytoplasm)
   Genes: YALI0A19074g
   Evidence: PMID 11094287
   Note: Reaction included due to orthology and bidirectional BLAST with S. cerevisiae gene, added by getModelFromHomology

19. glycogen phosphorylase, EC 2.4.1.1
   glycogen + phosphate → D-glucose 1-phosphate  (cytoplasm)
   Genes: YALI0F04169g
   Note: Reaction included due to orthology and bidirectional BLAST with S. cerevisiae gene, added by getModelFromHomology

Genes: YALI0C01411g, YALI0E21021g, YALI0E07744g, YALI0D15598g, YALI0E14685g, YALI0D14476g, YALI0E31086g, YALI0B03564g, YALI0B17996g, YALI0F05390g, YALI0A19074g, YALI0E05203g, YALI0F07711g, YALI0C21065g, YALI0F18502g, YALI0F08723g, YALI0F04169g, YALI0B22308g, YALI0E15488g, YALI0E02090g, YALI0E02244g, YALI0E26719g, YALI0A02310g, YALI0F01672g, YALI0D18381g, YALI0B14289g